Arsenic (part 40 of 41)
Homo sapiens, Comparative Toxicogenomics Database, MeSH D001151

- [[Palmitic Acid co-treated with Arsenic] affects glucose metabolic process] which results in increased abundance of Glucose, in Hep G2 Cells (PMID 33736254)
- Arsenic results in decreased glutathione biosynthetic process, in Neural Stem Cells, Cell Line, Tumor (PMID 26989453)
- [Arsenic results in decreased glutathione biosynthetic process] which results in decreased abundance of Glutathione, in Neural Stem Cells, Cell Line, Tumor (PMID 26989453)
- [Arsenic results in decreased uptake of Cysteine] which results in decreased glutathione biosynthetic process, in Neural Stem Cells, Cell Line, Tumor (PMID 26989453)
- 3-(indol-3-yl)propionic acid inhibits the reaction [[[Copper co-treated with [arsenic trichloride results in increased abundance of Arsenic]] affects glutathione metabolic process] which results in decreased abundance of Glutathione], in Liver, Cell Line, Tumor (PMID 35809665)
- [[Cadmium Chloride results in increased abundance of Cadmium] co-treated with [Mercuric Chloride results in increased abundance of Mercury]] promotes the reaction [[[sodium arsenite results in increased abundance of Arsenic] which affects glutathione metabolic process] which results in decreased abundance of Glutathione], in Hep G2 Cells, Intracellular Space (PMID 33497711)
- [Copper co-treated with [arsenic trichloride results in increased abundance of Arsenic]] affects glutathione metabolic process, in Liver, Cell Line, Tumor (PMID 35809665)
- [[Copper co-treated with [arsenic trichloride results in increased abundance of Arsenic]] affects glutathione metabolic process] which results in decreased abundance of Glutathione, in Liver, Cell Line, Tumor (PMID 35809665)
- ferrostatin-1 inhibits the reaction [[[sodium arsenite results in increased abundance of Arsenic] which affects glutathione metabolic process] which results in decreased abundance of Glutathione], in Kidney, Cell Line, Transformed (PMID 37879473)
- [Palmitic Acid co-treated with Arsenic] affects glutathione metabolic process, in Hep G2 Cells (PMID 33736254)
- [[Palmitic Acid co-treated with Arsenic] affects glutathione metabolic process] which results in increased abundance of Glutathione, in Hep G2 Cells (PMID 33736254)
- salvianolic acid A inhibits the reaction [[[sodium arsenite results in increased abundance of Arsenic] which affects glutathione metabolic process] which results in decreased abundance of Glutathione], in Kidney, Cell Line, Transformed (PMID 37879473)
- [sodium arsenite results in increased abundance of Arsenic] which affects glutathione metabolic process, in Hep G2 Cells, Intracellular Space (PMID 33497711)
- [sodium arsenite results in increased abundance of Arsenic] which affects glutathione metabolic process, in Kidney, Cell Line, Transformed (PMID 37879473)
- [[sodium arsenite results in increased abundance of Arsenic] which affects glutathione metabolic process] which results in decreased abundance of Glutathione, in Hep G2 Cells, Intracellular Space (PMID 33497711)
- [[sodium arsenite results in increased abundance of Arsenic] which affects glutathione metabolic process] which results in decreased abundance of Glutathione, in Kidney, Cell Line, Transformed (PMID 37879473)
- [Palmitic Acid co-treated with Arsenic] affects glycerol metabolic process, in Hep G2 Cells (PMID 33736254)
- [[Palmitic Acid co-treated with Arsenic] affects glycerol metabolic process] which results in increased abundance of Glycerol, in Hep G2 Cells (PMID 33736254)
- [Palmitic Acid co-treated with Arsenic] affects glycine metabolic process, in Hep G2 Cells (PMID 33736254)
- [[Palmitic Acid co-treated with Arsenic] affects glycine metabolic process] which results in increased abundance of Glycine, in Hep G2 Cells (PMID 33736254)
- [arsenic trichloride results in increased abundance of Arsenic] which results in increased glycolytic process, in Bronchi, Epithelial Cells, Cell Line, Transformed (PMID 35625704)
- Arsenic affects head development, in Head (PMID 25304211)
- Arsenic results in decreased head development, in Head (PMID 25971349, 26955061)
- Arsenic results in increased histone H3-K18 acetylation, in Blood, Lymphocytes (PMID 27068294)
- [sodium arsenite results in increased abundance of Arsenic] which results in decreased histone H3-K18 acetylation, in HaCaT Cells (PMID 32031413)
- trichostatin A inhibits the reaction [[sodium arsenite results in increased abundance of Arsenic] which results in decreased histone H3-K18 acetylation], in HaCaT Cells (PMID 32031413)
- Arsenic affects histone H3-K36 dimethylation, in Blood (PMID 26967670)
- Arsenic results in decreased histone H3-K36 trimethylation, in Leukocytes, Mononuclear, Chromosome Structures (PMID 29499398)
- Arsenic results in increased histone H3-K4 dimethylation, in Leukocytes, Mononuclear (PMID 21385672)
- Arsenic results in increased histone H3-K9 acetylation, in Kidney Tubules, Proximal, Epithelial Cells, Cell Line, Transformed (PMID 39617304)
- Decitabine inhibits the reaction [Arsenic results in increased histone H3-K9 acetylation], in Kidney Tubules, Proximal, Epithelial Cells, Cell Line, Transformed (PMID 39617304)
- [sodium arsenite results in increased abundance of Arsenic] inhibits the reaction [EHMT2 protein results in increased histone H3-K9 dimethylation], in HaCaT Cells (PMID 33378118)
- [[sodium arsenite results in increased abundance of Arsenic] which co-treated with Benzo(a)pyrene] results in increased histone H3-K9 dimethylation, in Bronchi, Epithelial Cells, Cell Line, Transformed (PMID 32062438)
- [[sodium arsenite results in increased abundance of Arsenic] which co-treated with BIX 01294] results in decreased histone H3-K9 dimethylation, in HaCaT Cells (PMID 33378118)
- [sodium arsenite results in increased abundance of Arsenic] which results in decreased histone H3-K9 dimethylation, in HaCaT Cells (PMID 33378118)
- SUV39H1 protein affects the reaction [[[sodium arsenite results in increased abundance of Arsenic] which co-treated with Benzo(a)pyrene] results in increased histone H3-K9 dimethylation], in Bronchi, Epithelial Cells, Cell Line, Transformed (PMID 32062438)
- Arsenic results in decreased histone H4-K16 acetylation, in Lymphocytes, Cells, Cultured (PMID 32735129)
- [trichostatin A co-treated with Arsenic] results in decreased histone H4-K16 acetylation, in Lymphocytes, Cells, Cultured (PMID 32735129)
- trichostatin A inhibits the reaction [Arsenic results in decreased histone H4-K16 acetylation], in Lymphocytes, Cells, Cultured (PMID 32735129)
- Calcitriol inhibits the reaction [[sodium arsenite results in increased abundance of Arsenic] which results in increased homotypic cell-cell adhesion], in HaCaT Cells (PMID 36504884)
- [sodium arsenite results in increased abundance of Arsenic] which results in increased homotypic cell-cell adhesion, in HaCaT Cells (PMID 36504884)
- [Arsenic results in decreased humoral immune response mediated by circulating immunoglobulin] which results in decreased abundance of Diphtheria Antitoxin, in Immune Sera (PMID 31051324)
- [Arsenic results in decreased humoral immune response mediated by circulating immunoglobulin] which results in decreased abundance of Tetanus Antitoxin, in Immune Sera (PMID 31051324)
- Arsenic affects hypermethylation of CpG island, in Fetal Blood, Chromosomes, Human (PMID 38030093)
- Arsenic results in increased hypermethylation of CpG island, in Blood (PMID 28242323)
- [Arsenic results in decreased immunoglobulin production involved in immunoglobulin-mediated immune response] which results in decreased abundance of Diphtheria Antitoxin, in Immune Sera (PMID 31051324)
- [Arsenic results in decreased immunoglobulin production involved in immunoglobulin-mediated immune response] which results in decreased abundance of Tetanus Antitoxin, in Immune Sera (PMID 31051324)
- Arsenic affects innate immune response, in Blood (PMID 31703545)
- [CAPN10 gene SNP results in increased susceptibility to Arsenic] which results in decreased insulin secretion involved in cellular response to glucose stimulus, in Insulin-Secreting Cells (PMID 23349674)
- Arsenic results in decreased interleukin-7 production, in Milk, Human (PMID 19167470)
- [sodium arsenate results in increased abundance of Arsenic] which results in decreased intracellular pH reduction, in Prostate, Epithelial Cells, Organelles (PMID 32525701)
- Rotenone promotes the reaction [[[sodium arsenite results in increased abundance of Arsenic] which affects lactate metabolic process] which results in increased abundance of Lactic Acid], in Bronchi, Epithelial Cells, Cell Line, Transformed (PMID 32006662)
- [sodium arsenite results in increased abundance of Arsenic] which affects lactate metabolic process, in Bronchi, Epithelial Cells, Cell Line, Transformed (PMID 32006662)
- [[sodium arsenite results in increased abundance of Arsenic] which affects lactate metabolic process] which results in increased abundance of Lactic Acid, in Bronchi, Epithelial Cells, Cell Line, Transformed (PMID 32006662)
- [Palmitic Acid co-treated with Arsenic] affects L-ascorbic acid metabolic process, in Hep G2 Cells (PMID 33736254)
- [[Palmitic Acid co-treated with Arsenic] affects L-ascorbic acid metabolic process] which results in increased abundance of Ascorbic Acid, in Hep G2 Cells (PMID 33736254)
- Arsenic affects lipid catabolic process, in Hep G2 Cells (PMID 31739468)
- [Arsenic affects lipid catabolic process] which results in increased abundance of Malondialdehyde, in Hep G2 Cells (PMID 31739468)
- Iron promotes the reaction [[Arsenic affects lipid catabolic process] which results in increased abundance of Malondialdehyde], in Hep G2 Cells (PMID 31739468)
- ferrostatin-1 inhibits the reaction [[sodium arsenite results in increased abundance of Arsenic] which results in increased lipid droplet formation], in Kidney, Cell Line, Transformed (PMID 37879473)
- [Palmitic Acid co-treated with Arsenic] results in increased lipid droplet formation, in Hep G2 Cells (PMID 33736254)
- salvianolic acid A inhibits the reaction [[sodium arsenite results in increased abundance of Arsenic] which results in increased lipid droplet formation], in Kidney, Cell Line, Transformed (PMID 37879473)
- [sodium arsenite results in increased abundance of Arsenic] which results in increased lipid droplet formation, in Kidney, Cell Line, Transformed (PMID 37879473)
- 2,2',4,4'-tetrabromodiphenyl ether promotes the reaction [[[sodium arsenite results in increased abundance of Arsenic] which results in increased lipid oxidation] which results in increased abundance of 4-hydroxy-2-nonenal], in Liver, Cell Line, Transformed (PMID 39922519)
- [3-(indol-3-yl)propionic acid co-treated with Copper co-treated with [arsenic trichloride results in increased abundance of Arsenic]] results in increased lipid oxidation, in Liver, Cell Line, Tumor (PMID 35809665)
- [[3-(indol-3-yl)propionic acid co-treated with Copper co-treated with [arsenic trichloride results in increased abundance of Arsenic]] results in increased lipid oxidation] which results in increased abundance of Thiobarbituric Acid Reactive Substances, in Liver, Cell Line, Tumor (PMID 35809665)
- [arsenic trichloride results in increased abundance of Arsenic] which results in increased lipid oxidation, in Liver, Cell Line, Tumor (PMID 35809665)
- [[arsenic trichloride results in increased abundance of Arsenic] which results in increased lipid oxidation] which results in increased abundance of Thiobarbituric Acid Reactive Substances, in Liver, Cell Line, Tumor (PMID 35809665)
- [Copper co-treated with [arsenic trichloride results in increased abundance of Arsenic]] results in increased lipid oxidation, in Liver, Cell Line, Tumor (PMID 35809665)
- [[Copper co-treated with [arsenic trichloride results in increased abundance of Arsenic]] results in increased lipid oxidation] which results in increased abundance of Thiobarbituric Acid Reactive Substances, in Liver, Cell Line, Tumor (PMID 35809665)
- ferrostatin-1 inhibits the reaction [[[sodium arsenite results in increased abundance of Arsenic] which results in increased lipid oxidation] which results in increased abundance of Malondialdehyde], in Kidney, Cell Line, Transformed (PMID 37879473)
- salvianolic acid A inhibits the reaction [[[sodium arsenite results in increased abundance of Arsenic] which results in increased lipid oxidation] which results in increased abundance of Malondialdehyde], in Kidney, Cell Line, Transformed (PMID 37879473)
- [sodium arsenite results in increased abundance of Arsenic] promotes the reaction [[2,2',4,4'-tetrabromodiphenyl ether results in increased lipid oxidation] which results in increased abundance of 4-hydroxy-2-nonenal], in Liver, Cell Line, Transformed (PMID 39922519)
- [sodium arsenite results in increased abundance of Arsenic] promotes the reaction [[2,2',4,4'-tetrabromodiphenyl ether results in increased lipid oxidation] which results in increased abundance of Malondialdehyde], in Liver, Cell Line, Transformed (PMID 39922519)
- [sodium arsenite results in increased abundance of Arsenic] which results in increased lipid oxidation, in Human Umbilical Vein Endothelial Cells (PMID 36669534)
- [sodium arsenite results in increased abundance of Arsenic] which results in increased lipid oxidation, in Liver, Cell Line, Transformed (PMID 39922519)
- [sodium arsenite results in increased abundance of Arsenic] which results in increased lipid oxidation, in Kidney, Cell Line, Transformed (PMID 37879473)
- [[sodium arsenite results in increased abundance of Arsenic] which results in increased lipid oxidation] which results in increased abundance of 4-hydroxy-2-nonenal, in Liver, Cell Line, Transformed (PMID 39922519)
- [[sodium arsenite results in increased abundance of Arsenic] which results in increased lipid oxidation] which results in increased abundance of Malondialdehyde, in Human Umbilical Vein Endothelial Cells (PMID 36669534)
- [[sodium arsenite results in increased abundance of Arsenic] which results in increased lipid oxidation] which results in increased abundance of Malondialdehyde, in Kidney, Cell Line, Transformed (PMID 37879473)
- [sodium arsenite results in increased abundance of Arsenic] which affects lysine-acetylated histone binding, in HaCaT Cells (PMID 32031413)
- [[sodium arsenite results in increased abundance of Arsenic] which affects lysine-acetylated histone binding] which binds to ERCC2 promoter, in HaCaT Cells (PMID 32031413)
- [[sodium arsenite results in increased abundance of Arsenic] which affects lysine-acetylated histone binding] which binds to ERCC4 promoter, in HaCaT Cells (PMID 32031413)
- [[sodium arsenite results in increased abundance of Arsenic] which affects lysine-acetylated histone binding] which binds to XPA promoter, in HaCaT Cells (PMID 32031413)
- trichostatin A affects the reaction [[[sodium arsenite results in increased abundance of Arsenic] which affects lysine-acetylated histone binding] which binds to ERCC2 promoter], in HaCaT Cells (PMID 32031413)
- trichostatin A affects the reaction [[[sodium arsenite results in increased abundance of Arsenic] which affects lysine-acetylated histone binding] which binds to ERCC4 promoter], in HaCaT Cells (PMID 32031413)
- trichostatin A affects the reaction [[[sodium arsenite results in increased abundance of Arsenic] which affects lysine-acetylated histone binding] which binds to XPA promoter], in HaCaT Cells (PMID 32031413)
- 3-(indol-3-yl)propionic acid inhibits the reaction [[Copper co-treated with [arsenic trichloride results in increased abundance of Arsenic]] results in increased lysosomal lumen acidification], in Liver, Cell Line, Tumor, Lysosomes (PMID 35809665)
- [arsenic trichloride results in increased abundance of Arsenic] which results in increased lysosomal lumen acidification, in Liver, Cell Line, Tumor, Lysosomes (PMID 35809665)
- [arsenic trichloride results in increased abundance of Arsenic] which results in increased lysosomal lumen acidification, in Hepatocytes, Cells, Cultured, Lysosomes (PMID 35809665)
- [Copper co-treated with [arsenic trichloride results in increased abundance of Arsenic]] results in decreased lysosomal lumen acidification, in Liver, Cell Line, Tumor, Lysosomes (PMID 35809665)
- [Copper co-treated with [arsenic trichloride results in increased abundance of Arsenic]] results in increased lysosomal lumen acidification, in Hepatocytes, Cells, Cultured, Lysosomes (PMID 35809665)
- [sodium arsenite results in increased abundance of Arsenic] inhibits the reaction [[[Deoxyglucose results in increased abundance of Glucose] which affects maintenance of protein location in plasma membrane] which results in increased import of SLC2A1 protein], in Lymphocytes, Cells, Cultured, Cell Membrane (PMID 31398423)
- Arsenic results in increased matrix metallopeptidase secretion, in Serum (PMID 23232971, 26637202)
- Arsenic inhibits the reaction [Tetradecanoylphorbol Acetate results in increased megakaryocyte development], in K562 Cells (PMID 33149232)
- Arsenic results in decreased memory (PMID 26713676)
- Arsenic affects menarche, in Genitalia, Female (PMID 36729392)
- Arsenic affects metabolic process (PMID 20670920)
- Arsenic affects metabolic process, in Urine (PMID 29329102)
- Arsenic affects methylation, in Serum (PMID 18288317)
- Arsenic results in increased mitochondrial depolarization, in Hep G2 Cells, Mitochondria (PMID 31739468)
- [[Cadmium Chloride results in increased abundance of Cadmium] co-treated with [Mercuric Chloride results in increased abundance of Mercury]] promotes the reaction [[sodium arsenite results in increased abundance of Arsenic] which results in increased mitochondrial depolarization], in Hep G2 Cells (PMID 33497711)
- [[Cadmium Chloride results in increased abundance of Cadmium] co-treated with [sodium arsenite results in increased abundance of Arsenic]] promotes the reaction [[Mercuric Chloride results in increased abundance of Mercury] which results in increased mitochondrial depolarization], in Hep G2 Cells (PMID 33497711)
- Iron promotes the reaction [Arsenic results in increased mitochondrial depolarization], in Hep G2 Cells, Mitochondria (PMID 31739468)
- [[sodium arsenite results in increased abundance of Arsenic] co-treated with [Mercuric Chloride results in increased abundance of Mercury]] promotes the reaction [[Cadmium Chloride results in increased abundance of Cadmium] which results in increased mitochondrial depolarization], in Hep G2 Cells (PMID 33497711)
- [sodium arsenite results in increased abundance of Arsenic] which results in increased mitochondrial depolarization, in Hep G2 Cells, Mitochondria (PMID 33497711)
- Arsenic affects mitochondrial DNA metabolic process, in Blood (PMID 29940200)
- ferrostatin-1 affects the reaction [[sodium arsenite results in increased abundance of Arsenic] which affects mitochondrion organization], in Kidney, Cell Line, Transformed, Mitochondria (PMID 37879473)
- salvianolic acid A affects the reaction [[sodium arsenite results in increased abundance of Arsenic] which affects mitochondrion organization], in Kidney, Cell Line, Transformed, Mitochondria (PMID 37879473)
- [sodium arsenite results in increased abundance of Arsenic] which affects mitochondrion organization, in Kidney, Cell Line, Transformed, Mitochondria (PMID 37879473)
- Arsenic affects mitotic cell cycle, in Stomach, Cell Line, Tumor (PMID 31822296)
- [Arsenic affects mitotic cell cycle] which results in decreased mitotic S phase, in Stomach, Cell Line, Tumor (PMID 31822296)
- [arsenic trichloride results in increased abundance of Arsenic] which affects mitotic cell cycle process, in Liver, Cell Line, Tumor (PMID 35809665)
- [[arsenic trichloride results in increased abundance of Arsenic] which affects mitotic cell cycle process] which results in increased mitotic S phase, in Liver, Cell Line, Tumor (PMID 35809665)
- [ATF3 protein affects the susceptibility to Arsenic] which affects mitotic cell cycle process, in Lung, Epithelial Cells, Cell Line, Transformed (PMID 34364923)
- [[ATF3 protein affects the susceptibility to Arsenic] which affects mitotic cell cycle process] which affects mitotic G1 phase, in Lung, Epithelial Cells, Cell Line, Transformed (PMID 34364923)
- [[ATF3 protein affects the susceptibility to Arsenic] which affects mitotic cell cycle process] which affects mitotic S phase, in Lung, Epithelial Cells, Cell Line, Transformed (PMID 34364923)
- [Copper co-treated with [arsenic trichloride results in increased abundance of Arsenic]] affects mitotic cell cycle process, in Liver, Cell Line, Tumor (PMID 35809665)
- [sodium arsenite results in increased abundance of Arsenic] which affects mitotic cell cycle process, in HaCaT Cells (PMID 36162444)
- [sodium arsenite results in increased abundance of Arsenic] which affects mitotic cell cycle process, in Keratinocytes, Cell Line, Transformed (PMID 36162444)
- [Arsenic results in increased abundance of Arsenicals] which results in decreased motor behavior (PMID 37787746)
- [Arsenic results in increased abundance of monomethylarsonic acid] which results in decreased motor behavior (PMID 37787746)
- Arsenic results in increased mRNA methylation, in Bronchi, Epithelial Cells, Cell Line, Transformed (PMID 38723480)
- [Arsenic results in increased mRNA methylation] which results in increased abundance of N-methyladenosine, in Bronchi, Epithelial Cells, Cell Line, Transformed (PMID 38723480)
- Arsenic affects mRNA transcription, in Fetal Blood (PMID 28927277)
- [Arsenic results in increased abundance of Arsenicals] which affects mRNA transcription, in CD4-Positive T-Lymphocytes, Cells, Cultured (PMID 27838757)
- [Coal results in increased abundance of Arsenic] which results in increased negative regulation of activated T cell proliferation, in T-Lymphocytes (PMID 28823652)
- Arsenic results in increased negative regulation of autophagy, in Hep G2 Cells (PMID 29248574)
- UCA1 mRNA promotes the reaction [Arsenic results in increased negative regulation of autophagy], in Hep G2 Cells (PMID 29248574)
- [Coal results in increased abundance of Arsenic] which results in increased negative regulation of calcineurin-NFAT signaling cascade, in Leukocytes, Mononuclear (PMID 28823652)
- Arsenic results in increased negative regulation of glutathione peroxidase activity, in Blood, Serum (PMID 38423337)
- [Silybin co-treated with Arsenic] results in increased negative regulation of mitotic cell cycle, in Prostate, Cell Line, Tumor (PMID 25868784)
- Arsenic results in increased negative regulation of T-helper 1 cell cytokine production, in Plasma (PMID 24924402)
- Arsenic affects neuron development, in Neural Stem Cells, Motor Neurons, Cells, Cultured (PMID 37624150)
- [Arsenic affects neuron development] which results in decreased expression of CHAT mRNA, in Neural Stem Cells, Motor Neurons, Cells, Cultured (PMID 37624150)
- [Arsenic affects neuron development] which results in increased expression of NES mRNA, in Neural Stem Cells, Motor Neurons, Cells, Cultured (PMID 37624150)
- [Arsenic affects neuron development] which results in increased expression of OLIG2 mRNA, in Neural Stem Cells, Motor Neurons, Cells, Cultured (PMID 37624150)
- [Arsenic affects neuron development] which results in increased expression of SOX1 mRNA, in Neural Stem Cells, Motor Neurons, Cells, Cultured (PMID 37624150)
- Arsenic results in decreased neuron projection, in Motor Neurons, Cells, Cultured (PMID 37624150)
- [Arsenic results in decreased neuron projection] which results in decreased expression of CHAT protein, in Motor Neurons, Cells, Cultured (PMID 37624150)
- [Arsenic results in decreased neuron projection] which results in decreased expression of MAP2 protein, in Motor Neurons, Cells, Cultured (PMID 37624150)
- [sodium arsenite results in increased abundance of Arsenic] inhibits the reaction [Tetradecanoylphorbol Acetate results in increased neutrophil extracellular trap], in Neutrophils (PMID 33063558)
- [arsenic trichloride results in increased abundance of Arsenic] which results in increased oxidative phosphorylation, in Bronchi, Epithelial Cells, Cell Line, Transformed, Mitochondria (PMID 35625704)
- Arsenic affects parturition (PMID 25304211)
- Arsenic results in decreased peptidyl-cysteine S-nitrosylation, in Foreskin, Keratinocytes, Cells, Cultured (PMID 25110733)
- [sodium arsenite results in increased abundance of Arsenic] which results in decreased phagocytosis, in Neutrophils (PMID 33063558)
- Arsenic results in increased pigmentation, in Forehead, Skin (PMID 27966667)
- Arsenic affects placenta development, in Head (PMID 25304211)
- [Metals results in increased abundance of Arsenic] which results in decreased platelet formation, in Blood Platelets (PMID 31991237)
- Arsenic results in decreased PML body organization, in Bone and Bones, Cell Line, Tumor (PMID 36880596)
- [Arsenic results in decreased PML body organization] which binds to VCP protein, in Bone and Bones, Cell Line, Tumor (PMID 36880596)
- CB-5083 inhibits the reaction [Arsenic results in decreased PML body organization], in Bone and Bones, Cell Line, Tumor (PMID 36880596)
- Arsenic results in increased positive regulation of apoptotic process, in Cell Line, Tumor (PMID 24028894)
- [Silybin co-treated with Arsenic] results in increased positive regulation of apoptotic process, in Prostate, Cell Line, Tumor (PMID 25868784)
- [sodium arsenite results in increased abundance of Arsenic] which results in increased positive regulation of apoptotic process, in Bronchi, Epithelial Cells, Cell Line (PMID 37864286)
- [Silybin co-treated with Arsenic] results in increased positive regulation of autophagy, in Prostate, Cell Line, Tumor (PMID 25868784)
- Arsenic results in increased positive regulation of cell death, in Hep G2 Cells (PMID 29248574)
- bafilomycin A1 inhibits the reaction [Arsenic results in increased positive regulation of cell death], in Hep G2 Cells (PMID 29248574)
- Chloroquine inhibits the reaction [Arsenic results in increased positive regulation of cell death], in Hep G2 Cells (PMID 29248574)
- OSGIN1 protein inhibits the reaction [Arsenic results in increased positive regulation of cell death], in Hep G2 Cells (PMID 29248574)
- UCA1 mRNA inhibits the reaction [Arsenic results in increased positive regulation of cell death], in Hep G2 Cells (PMID 29248574)
- Arsenic affects positive regulation of cell migration, in Keratinocytes, Cells, Cultured (PMID 23100159)
- Arsenic affects positive regulation of cell migration, in Skin, Keratinocytes, Cell Line, Transformed (PMID 23100159)
- Arsenic results in increased positive regulation of cell migration, in Prostate, Epithelial Cells, Cell Line (PMID 25273566)
- Iron promotes the reaction [Arsenic affects positive regulation of cell migration], in Keratinocytes, Cells, Cultured (PMID 23100159)
- Iron promotes the reaction [Arsenic affects positive regulation of cell migration], in Skin, Keratinocytes, Cell Line, Transformed (PMID 23100159)
- KRAS affects the reaction [Arsenic results in increased positive regulation of cell migration], in Prostate, Epithelial Cells, Cell Line (PMID 25273566)
- [Silybin co-treated with Arsenic] results in decreased positive regulation of cell motility, in Prostate, Cell Line, Tumor (PMID 25868784)
- Arsenic affects positive regulation of cell population proliferation, in Keratinocytes, Cells, Cultured (PMID 23100159)
- Arsenic affects positive regulation of cell population proliferation, in Skin, Keratinocytes, Cell Line, Transformed (PMID 23100159)
- Arsenic results in increased positive regulation of cell population proliferation, in Prostate, Epithelial Cells, Cell Line (PMID 25273566)
- Arsenic results in increased positive regulation of cell population proliferation, in Urinary Bladder, Epithelial Cells, Cell Line (PMID 25586904)
- Iron promotes the reaction [Arsenic affects positive regulation of cell population proliferation], in Keratinocytes, Cells, Cultured (PMID 23100159)
- Iron promotes the reaction [Arsenic affects positive regulation of cell population proliferation], in Skin, Keratinocytes, Cell Line, Transformed (PMID 23100159)
- KRAS affects the reaction [Arsenic results in increased positive regulation of cell population proliferation], in Prostate, Epithelial Cells, Cell Line (PMID 25273566)
- [Silybin co-treated with Arsenic] results in decreased positive regulation of cell population proliferation, in Prostate, Cell Line, Tumor (PMID 25868784)
- [sodium arsenite results in increased abundance of Arsenic] which results in increased positive regulation of cysteine-type endopeptidase activity involved in apoptotic process, in Bronchi, Epithelial Cells, Cell Line (PMID 37864286)
- Arsenic results in increased positive regulation of cytokine production, in Urinary Bladder, Cells (PMID 17267001)
- Arsenic results in decreased positive regulation of DNA repair, in Leukocytes, Mononuclear (PMID 24473091)
- Arsenic results in increased positive regulation of epithelial to mesenchymal transition, in Urinary Bladder, Epithelial Cells, Cell Line (PMID 25586904)
- Arsenic results in increased positive regulation of exosomal secretion, in Prostate, Epithelial Cells, Cell Line (PMID 30169766)
- [Metals, Heavy results in increased abundance of [Cadmium co-treated with Lead co-treated with Mercury co-treated with Arsenic]] which results in increased positive regulation of glomerular filtration, in Kidney (PMID 31326826)
- Arsenic results in increased positive regulation of histone H3-K14 acetylation, in Blood, Lymphocytes (PMID 27068294)
- Arsenic results in increased positive regulation of histone H3-K36 trimethylation, in Blood, Lymphocytes (PMID 27068294)
- Arsenic results in increased positive regulation of histone H3-K79 methylation, in Leukocytes, Mononuclear (PMID 29161537)
